X-linked epilepsy-2 with or without impaired intellectual development and dysmorphic features
KEGG disease H02889
Category: Congenital malformation

X-linked epilepsy-2 with or without impaired intellectual development and dysmorphic features (EPILX2) is a neurologic disorder with a range of epileptic seizure types, a varying degree of intellectual disability, and developmental delay. Mutations in GABRA3, encoding alpha-subunit of GABAA receptor, have been reported.

Genes
GABRA3 (gamma-aminobutyric acid type A receptor subunit alpha3)

Pathways
GABAergic synapse (hsa04727)
Neuroactive ligand signaling (hsa04082)

Networks
Neuroactive ligand signaling (nt06544)

Classification
Human diseases in ICD-11 classification > 08 Diseases of the nervous system > Epilepsy or seizures > 8A61  Genetic or presumed genetic syndromes primarily expressed as epilepsy
Pathway-based classification of diseases > Cellular process > nt06544  Neuroactive ligand signaling

Cross-references
ICD-11: 8A61
OMIM: 301091

References
Niturad CE et al. Rare GABRA3 variants are associated with epileptic seizures, encephalopathy and dysmorphic features. Brain 140:2879-2894 (2017) doi:10.1093/brain/awx236
